tmem237a (ZFIN:ZDB-GENE-070402-3)
GO-CAM causal activity model. Organism: Danio rerio.

Annotated activities:
- tmem237a acts causally upstream of or within convergent extension involved in gastrulation [genetic interaction: PMID 22152675]